Putative thiosulfate sulfurtransferase YOR285W (RDL1, YOR285W, UniProt Q12305)

Organism: Saccharomyces cerevisiae S288C
EC: 2.8.1.-
Location: Mitochondrion
General function: Inorganic ion transport and metabolism
Specific function: Thiosulfate + cyanide = sulfite + thiocyanate

Metabolites
Cyanide; Sulfite; Thiosulfate; Thiocyanate

References
PMID 8896271, PMID 9169874, PMID 14562106, PMID 16407407